2-phenylamino-1,4-naphthoquinone
Rattus norvegicus, Comparative Toxicogenomics Database, MeSH C523365

2-phenylamino-1,4-naphthoquinone results in increased activity of protein:
- Nqo1 (PMID 17265417)
